iEC042_1314: Unassigned
Organism: Escherichia coli 042
27 reactions and 33 genes.

1. Aconitate isomerase (spontaneous), EC 5.3.3.7
   Trans-Aconitate ⇌ Cis-Aconitate  (cytosol)
   Genes: none (spontaneous)

2. Trans-aconitate methyltransferase, EC 2.1.1.144
   Trans-Aconitate + S-Adenosyl-L-methionine → E-3-carboxy-2-pentenedioate 6-methyl ester + S-Adenosyl-L-homocysteine  (cytosol)
   Genes: tam [EC042_1652]

3. Apolipoprotein N-acyltransferase (phosphatidylethanolamine, periplasm)
   Applipoprotein + Phosphatidylethanolamine (dihexadecanoyl, n-C16:0) → 2-Acyl-sn-glycero-3-phosphoethanolamine (n-C16:0) + Lipoprotein  (periplasm)
   Genes: lnt [EC042_0692] and lpp [EC042_1844]

4. Apolipoprotein N-acyltransferase (phosphatidylglycerol, periplasm)
   Applipoprotein + Phosphatidylglycerol (dihexadecanoyl, n-C16:0) → 2-Acyl-sn-glycero-3-phosphoglycerol (n-C16:0) + Lipoprotein  (periplasm)
   Genes: lnt [EC042_0692] and lpp [EC042_1844]

5. Carbamate kinase, EC 2.7.2.2
   ATP + CO2 + Ammonium ⇌ ADP + Carbamoyl phosphate + 2 H+  (cytosol)
   Genes: arcC [EC042_0564] or EC042_0358 or arcC [EC042_3085]

6. Catalase, EC 1.11.1.21, 1.11.1.6
   2 Hydrogen peroxide → 2 H2O + O2  (cytosol)
   Genes: katE [EC042_1897] or katG [EC042_4318] Closed in the default model.

7. Choline dehydrogenase, EC 1.1.1.1
   Choline + NAD+ → Betaine aldehyde + H+ + NADH  (cytosol)
   Genes: betA [EC042_0344]

8. Betaine-aldehyde dehydrogenase, EC 1.2.1.8
   Betaine aldehyde + H2O + NAD+ → Glycine betaine + 2 H+ + NADH  (cytosol)
   Genes: betB [EC042_0345]

9. Betaine-aldehyde dehydrogenase, EC 1.2.1.8
   Betaine aldehyde + H2O + NADP+ → Glycine betaine + 2 H+ + NADPH  (cytosol)
   Genes: betB [EC042_0345]

10. Cyanide sulfurtransferase, EC 2.8.1.1
   Hydrogen cyanide + Thiosulfate → H+ + Sulfite + Thiocyanate  (cytosol)
   Genes: glpE [EC042_3685]

11. DsbA protein reoxidation reaction (aerobic)
   Periplasmic protein disulfide isomerase I (reduced) [periplasm] + Ubiquinone-8 [cytosol] → Periplasmic protein disulfide isomerase I (oxidized) [periplasm] + Ubiquinol-8 [cytosol]
   Genes: dsbA [EC042_4233] and dsbB [EC042_1234]

12. DsbA protein reoxidation reaction (anaerobic)
   Periplasmic protein disulfide isomerase I (reduced) [periplasm] + Menaquinone 8 [cytosol] → Periplasmic protein disulfide isomerase I (oxidized) [periplasm] + Menaquinol 8 [cytosol]
   Genes: dsbA [EC042_4233] and dsbB [EC042_1234]

13. DsbC:glutathione thiotransferase
   Protein disulfide isomerase II (oxidized) + 2 Reduced glutathione → Protein disulfide isomerase II (reduced) + Oxidized glutathione  (periplasm)
   Genes: dsbC [EC042_3104]

14. DsbD reductase
   Fused thiol:disulfide interchange protein (oxidized) + Reduced thioredoxin → Fused thiol:disulfide interchange protein (reduced) + Oxidized thioredoxin  (cytosol)
   Genes: (dsbD [EC042_4612] and trxC [EC042_2788]) or (dsbD [EC042_4612] and trxA [EC042_4158])

15. DsbG:glutathione thiotransferase
   Periplasmic disulfide isomerase/thiol-disulphide oxidase (oxidized) + 2 Reduced glutathione → Periplasmic disulfide isomerase/thiol-disulphide oxidase (reduced) + Oxidized glutathione  (periplasm)
   Genes: dsbG [EC042_0643]

16. Flavodoxin reductase (NADPH)
   2 Flavodoxin semi oxidized + NADPH → 2 Flavodoxin reduced + H+ + NADP+  (cytosol)
   Genes: (fldA [EC042_0712] and fpr [EC042_4298]) or (fldB [EC042_3106] and fpr [EC042_4298])

17. Glutaredoxin reductase, EC 1.8.4.2
   Glutaredoxin (oxidized) + 2 Reduced glutathione → Glutaredoxin (reduced) + Oxidized glutathione  (cytosol)
   Genes: grxB [EC042_1131] or grxC [EC042_3920] or EC042_1823 or grxA [EC042_0940]

18. Glutathione peridoxase, EC 1.11.1.9
   2 Reduced glutathione + Hydrogen peroxide → Oxidized glutathione + 2 H2O  (cytosol)
   Genes: btuE [EC042_1877]

19. HCO3 equilibration reaction, EC 4.2.1.1
   CO2 + H2O ⇌ H+ + Bicarbonate  (cytosol)
   Genes: can [EC042_0125] or cynT [EC042_0376]

20. Oxamate transcarbamoylase, EC 2.1.3.5
   Oxalureate + Phosphate → Carbamoyl phosphate + Oxamate  (cytosol)

21. Phosphonate hydrogenase (periplasm)
   H2O + Phosphonate → Hydrogen + Phosphate  (periplasm)
   Genes: phoA [EC042_0416]

22. Selenophosphate synthase, EC 2.7.9.3
   ATP + H2O + Selenide → AMP + Phosphate + Selenophosphate  (cytosol)
   Genes: selD [EC042_1930]

23. Superoxide dismutase, EC 1.15.1.1
   2 H+ + 2 Superoxide anion → Hydrogen peroxide + O2  (cytosol)
   Genes: sodA [EC042_4281] or sodB [EC042_1825] Closed in the default model.

24. Superoxide dismutase, EC 1.15.1.1
   2 H+ + 2 Superoxide anion → Hydrogen peroxide + O2  (periplasm)
   Genes: sodC [EC042_1816] Closed in the default model.

25. Hydrogen peroxide reductase (thioredoxin), EC 1.11.1.15, 1.11.1.16
   Hydrogen peroxide + Reduced thioredoxin → 2 H2O + Oxidized thioredoxin  (cytosol)
   Genes: (bcp [EC042_2681] and trxA [EC042_4158]) or (bcp [EC042_2681] and trxC [EC042_2788]) or btuE [EC042_1877]

26. Uricase, EC 1.7.3.3
   2 H2O + O2 + Urate → Allantoin + CO2 + Hydrogen peroxide  (cytosol)

27. Flavodoxin reductase (NADPH), EC 1.19.1.1
   Flavodoxin (oxidized) - obsolete + H+ + NADPH → Flavodoxin (reduced) - obsolete + NADP+  (cytosol)
   Genes: (fldA [EC042_0712] and fpr [EC042_4298]) or (fldB [EC042_3106] and fpr [EC042_4298])

Genes: tam, lnt, lpp, arcC, EC042_0358, betB, katE, katG, betA, glpE, dsbA, dsbB, dsbC, dsbD, trxC, trxA, dsbG, fldA, fpr, fldB, grxB, grxC, EC042_1823, grxA, btuE, can, cynT, phoA, selD, sodA, sodB, sodC, bcp